MNXR148529: L-glutaminyl-peptide gamma-gluramyltransferase (cyclizing)

Reaction: H(+) + L-Glutaminyl-peptide = NH4(+) + 5-Oxoprolyl-peptide
Mass and charge balanced.
Compounds:
- H(+) (MNXM1; mnx:PROTON), H, charge 1, SMILES [H+]
- L-Glutaminyl-peptide (MNXM729169; keggC:C02986), C9H14N4O5*2, charge 0, SMILES [*][C@H](NC(=O)[C@H]([*])NC(=O)[C@@H](N)CCC(N)=O)C(=O)O
- NH4(+) (MNXM729302; chebi:28938), H4N, charge 1, SMILES [H][N+]([H])([H])[H]
- 5-Oxoprolyl-peptide (MNXM738156; keggC:C02805), C9H11N3O5*2, charge 0, SMILES [*][C@H](NC(=O)[C@H]([*])NC(=O)[C@@H]1CCC(=O)N1)C(=O)O
EC numbers: 2.3.2.5 (glutaminyl-peptide cyclotransferase)

The same reaction in each source database:
- KEGG R04058 (L-glutaminyl-peptide gamma-gluramyltransferase (cyclizing)): L-Glutaminyl-peptide <=> 5-Oxoprolyl-peptide + Ammonia
